Pathway figure: Dysregulated retinoic acid signaling in airway smooth muscle cells in asthma
Paper: Dysregulated retinoic acid signaling in airway smooth muscle cells in asthma. Amy E. Defnet, et al. FASEB J. ;35(12):e22016-e22016. PMC9361782, F1

Caption: Retinoic acid signaling pathway. Upon entering the cell, retinol can either be converted to its storage form, retinyl esters, or undergo a two-step oxidation from retinaldehyde to retinoic acid. Retinoic acid is a ligand binding partner of the three retinoic acid receptors (RAR) isoforms RAR-α, -β, and -γ which, upon ligand binding, lead to changes in transcription and downstream gene expression. Arrows represent the different ways the retinoid metabolites can be reduced or oxidized by various enzymes catalysts
